Testicular atrophy
Key event 1506, AOP-Wiki

Level of organisation: Organ
Organ: testis
Component: process Testicular atrophy (HP:0000029), object Testis (FMA:7210), action increased
Upstream events: Spermatocyte depletion; Histone deacetylase inhibition
Taxa (evidence): Rattus norvegicus (moderate), Mus musculus (moderate)
Life stages: Adult, reproductively mature (moderate)
Sex: Male (high)

Part of:
- Histone deacetylase inhibition leading to testicular atrophy (AOP 212, as adverse outcome)

How it works:
It is hypothesized that the testicular effects of 1,6-dimethoxyhexane (DMH) are caused by its metabolism to methoxyacetic acid (MAA) [Wade et al., 2006; Poon et al., 2004]. MAA produces testicular and thymic atrophy such as the decrease in size [Miller et al., 1982; Moss et al., 1985]. The spermatogenic stages in which the toxicity of MAA is induced are on the patchytene spermatocytes immediately before and during meiotic division, which are Stages XII-XIV of the cycle in the rat and the early pachytene spermatocytes at stages I-IV of the cycle. Dead germ cells can be seen as soon as 12 hours after the treatment of MAA [Casarett & Doull’s, 7th edition].

How it is measured or detected:
- Testicular atrophy can be assessed by testicular volume measurement using an orchidometer, rulers, calipers, and ultrasonography or by testis weighing and histopathologic examination.
- The testis weight is measured to detect testicular atrophy [Foster et al., 1983].
- The urinary zinc excretion and testicular zinc content are examined since zinc concentration has been shown to play an important role in the production of testicular injury [Foster et al., 1983].
- The testicular tissue structure is observed whether there are normal germinal epithelial cells and Leydig cells [Mercantepe et al., 2018]. The testis is fixed for observations by light microscopy or transmission electron microscopy [McDowell and Trump, 1976; Mercantepe et al., 2018].
- Changes in sperm are measured by computer-assisted sperm analysis [Foote et al., 1995].
- For the assessment of sperm morphology, eosin-stained sperm collected from the cauda epididymis is observed. At least 200 sperm on each slide were examined for the proportion of sperm with abnormal head (overhooked, blunt hook, banana-shaped, amorphous, or extremely oversized) or tail (twisted, bent, corkscrew, double/multiple) [Wade et al., 2006].
- For the measurement of the total number of condensed spermatids per testis, a weighed portion of the parenchyma from the left testis was homogenized [Wade et al., 2006]. Sperm or homogenization-resistant spermatid nuclei densities were calculated from the average number of nuclei and were expressed as total or as per gram of epididymis or testis weight [Wade et al., 2006].
- For the determination of total LDH and LDH-X in the supernatant of the homogenized testis fragment, enzyme activity was measured by monitoring the extinction of NAD absorbance [Wade et al., 2006].

Taxonomic applicability:
- The decrease in testis weight associated with testicular cell damage was induced by ethylene glycol monomethyl ether (EGME) or MAA treatment in rats (Rattus norvegicus) [Foster et al., 1983].
- The number of spermatocytes, principally pachytene cells, is decreased by EGME treatment in CD-1 mice (Mus musculus) and CD rats (Rattus norvegicus) [Anderson et al., 1987].
- The testicular lesions induced by 2-methoxyethanol (or EGME) were observed in rats (Rattus norvegicus) and guinea pigs (Cavia porcellus), which are different in onset, characteristics, and severity [Ku et al., 1984].
- Spermatogenesis was disrupted by EGME treatment in rabbits (Oryctolagus cuniculus) [Foote et al., 1995].
- Testicular toxicity such as spermatocyte death in seminiferous tubule stages I-IV and stages XII-XIV was induced by dimethoxyhexane (DMH) treatment in Sprague-Dawley rats (Rattus norvegicus) [Wade et al., 2006].

References:
Anderson, D. et al. (1987), "Effect of ethylene glycol monomethyl ether on spermatogenesis, dominant lethality, and F1 abnormalities in the rat and the mouse after treatment of F0 males", Teratog Carcinog Mutagen 7:141-158
Casarett & Doull’s Toxicology, the Basic Science of Poisons, 7th Edition, Edited by Curtis D. Klaassen, Chapter 20 Toxic responses of the reproductive system
Foote, R.H. et al. (1995), "Ethylene glycol monomethyl ether effects on health and reproduction in male rabbits", Reprod Toxicol 9:527-539
Foster, P.M. et al. (1983), "Testicular toxicity of ethylene glycol monomethyl and monoethyl ethers in the rats", Toxicol Appl Pharmacol 69:385-399
Ku, W.W. et al. (1994), "Comparison of the testicular effects of 2-methoxyethanol (ME) in rats and guinea pigs", Exp Mol Pathol 61:119-133
McDowell, E.M. and Trump, B.F. (1976), "Histologic fixatives suitable for diagnostic light and electron microscopy", Arch Pathol Lab Med 100:405-414
Mercantepe, T. et al. (2018), "Protective effects of amifostine, curcumin and caffeic acid phenethyl ester against cisplatin-induced testis tissue damage in rats", Exp Ther Med 15:3404-3412
Miller, R. et al. (1982), "Toxicity of methoxyacetic acid in rats", Fundam Appl Toxicol 2:158-160
Moss, E.J. et al. (1985), "The role of metabolism in 2-methoxyethanol-induced testicular toxicity", Toxicol Appl Pharmacol 79:480-489
Poon, R. et al. (2004), "Short-term oral toxicity of pentyl ether, 1,4-diethoxybutane, and 1,6-dimethoxyhexane in male rats", Toxicol Sci 77:142-150
Wade, M.G. et al. (2006), "Testicular toxicity of candidate fuel additive 1,6-dimethoxyhexane: comparison with several similar aliphatic ethers", Toxicol Sci 89:304-313